Pathway: CTP biosynthesis via de novo pathway
Organism: Prochlorococcus marinus subsp. pastoris (strain CCMP1986 / NIES-2087 / MED4)

Class: Pyrimidine metabolism

Sub-pathway: UDP from UMP (UMPK route)
Step 1 of 1: Uridylate kinase, gene pyrH (PMM0522), UniProt Q7V2F8, EC 2.7.4.22
  UMP + ATP = UDP + ADP [RHEA:24400]
  Regulation: Inhibited by UTP.
  Location: Cytoplasm
  Function: Catalyzes the reversible phosphorylation of UMP to UDP.
  Evidence for the pathway: by sequence model

Sub-pathway: CTP from UDP
Step 2 of 2: CTP synthase, gene pyrG (PMM1689), UniProt Q7UZH7, EC 6.3.4.2
  UTP + L-glutamine + ATP + H2O = CTP + L-glutamate + ADP + phosphate + 2 H(+) [RHEA:26426]
  L-glutamine + H2O = L-glutamate + NH4(+) [RHEA:15889]
  UTP + NH4(+) + ATP = CTP + ADP + phosphate + 2 H(+) [RHEA:16597]
  Regulation: Allosterically activated by GTP, when glutamine is the substrate; GTP has no effect on the reaction when ammonia is the substrate. The allosteric effector GTP functions by stabilizing the protein conformation that binds the tetrahedral intermediate(s) formed during glutamine hydrolysis. Inhibited by the product CTP, via allosteric rather than competitive inhibition.
  Evidence for the pathway: by sequence model
